(2E,6E)-farnesyl-diphosphate diphosphate-lyase (zingiberene-forming)
KEGG reaction R09525

Equation:
trans,trans-Farnesyl diphosphate <=> Zingiberene + Diphosphate

Compounds:
* Diphosphate (C00013, H4P2O7)
* trans,trans-Farnesyl diphosphate (C00448, C15H28O7P2)
* Zingiberene (C09750, C15H24)

Substrate-product pairs:
* trans,trans-Farnesyl diphosphate / Zingiberene (RC02557)

Enzymes:
* zingiberene synthase (EC 4.2.3.65)

Cross-references:
* RHEA: 28646
